Complex: High-throughput cluster 112
Organism: Saccharomyces cerevisiae S288C
Source: YHTP2008, clusters from affinity purification and mass spectrometry

Subunits:
HRD1
HRD3
USA1
YOS9

Related known complex: HRD Complex